MetaCyc pathway: glycogen biosynthesis I (from ADP-D-Glucose)

5 reactions in ModelSEED biochemistry, ordered through shared intermediates.

1. rxn00695 | ATP:alpha-D-glucose-1-phosphate adenylyltransferase | ATP + H+ + Glucose-1-phosphate <=> PPi + ADPglucose | EC 2.7.7.27; dG'0 -0.1 +/- 0.0 kcal/mol (openTECR)
2. rxn00704 | alpha-D-Glucose 1-phosphate 1,6-phosphomutase | Glucose-1-phosphate <=> D-glucose-6-phosphate | EC 5.4.2.2, 5.4.2.5; dG'0 -1.7 +/- 0.6 kcal/mol (openTECR)
3. rxn06165 | ADP-glucose:1,4-alpha-D-glucan 4-alpha-D-glucosyltransferase | ADP => ADPglucose | EC 2.4.1.21; dG'0 -62.3 +/- 1.7 kcal/mol (dGPredictor)
4. rxn19859 | alpha-glucan-branching glycosyltransferase | 1-4-alpha-D-Glucan <=> Glycogens | EC 2.4.1.18
5. rxn20583 | phosphoglucose mutase | Glucose-1-phosphate <=> alpha-D-Glucose 6-phosphate | EC 5.4.2.2; dG'0 -1.7 +/- 0.6 kcal/mol (openTECR)

Classes: Glycogen and Starch Biosynthesis; Polysaccharide Biosynthesis; Glycan Biosynthesis; Glycan Pathways; Carbohydrate Biosynthesis